GP2
Organism: Homo sapiens
Identifier: P55259
Protein name: Pancreatic secretory granule membrane major glycoprotein GP2

Regulation collected from pathway and interaction resources:
1. Signalling regulators without a cited paper, each acts on GP2: YES1 [PhosphoPoint]
2. Binding partners, no direction known: AMY2A [HPRD, SPIKE; PMID 1284286, 16189514]; ANXA4 [HPRD, SPIKE; PMID 12324456, 16189514]; GP2 [HINT, HPRD; PMID 35273390, 1531535]

Intercellular roles and location: cell surface, ecm, extracellular, intracellular, peripheral, plasma membrane, secreted, transmembrane